A KEGG ortholog group

Reactions catalysed:
  Hydrogen sulfide + 2 Ferricytochrome c <=> Sulfur + 2 Ferrocytochrome c + 2 H+ (R09499)

Pathways:
  Sulfur metabolism (map00920)
  Metabolic pathways (map01100)
  Microbial metabolism in diverse environments (map01120)
  Sulfur cycle (map01320)

Modules:
  Sulfide oxidation, sulfide => sulfur (M00985)

Functional classification:
  Enzymes > 1. Oxidoreductases > 1.8  Acting on a sulfur group of donors > 1.8.2  With a cytochrome as acceptor > 1.8.2.3  sulfide-cytochrome-c reductase (flavocytochrome c)

Name of this ortholog: sulfide dehydrogenase [flavocytochrome c] flavoprotein chain
KEGG ortholog K17229
Symbol: fccB
EC: 1.8.2.3

Cross-references:
  COG: COG0446

References:
  Fukumori Y and Yamanaka T. Flavocytochrome c of Chromatium vinosum. Some enzymatic properties and subunit structure. J Biochem 85:1405-14 (1979) PMID:222744
  Reinartz M et al. Sulfide oxidation in the phototrophic sulfur bacterium Chromatium vinosum. Arch Microbiol 170:59-68 (1998) PMID:9639604
